Reaction: 4-fluorobenzoate:CoA ligase
KEGG reaction R08117

Equation
4-Fluorobenzoate + CoA + ATP <=> 4-Fluorobenzoyl-CoA + AMP + Diphosphate

Compounds
ATP (C00002, C10H16N5O13P3)
CoA (C00010, C21H36N7O16P3S)
Diphosphate (C00013, H4P2O7)
AMP (C00020, C10H14N5O7P)
4-Fluorobenzoate (C02371, C7H5FO2)
4-Fluorobenzoyl-CoA (C02802, C28H39FN7O17P3S)

Substrate-product pairs
CoA / 4-Fluorobenzoyl-CoA (RC00004)
4-Fluorobenzoate / 4-Fluorobenzoyl-CoA (RC00174)

Pathways
Fluorobenzoate degradation (map00364)
Microbial metabolism in diverse environments (map01120)

Enzymes
4-chlorobenzoate---CoA ligase (EC 6.2.1.33)

Orthologs
4-chlorobenzoate-CoA ligase (fcbA, K14417)
